L-arginine biosynthesis in Streptococcus suis (strain 05ZYH33)

Class: Amino-acid biosynthesis

Sub-pathway: L-arginine from L-ornithine and carbamoyl phosphate
Step 2 of 3: Argininosuccinate synthase, gene argG (SSU05_2017), UniProt A4VXZ4, EC 6.3.4.5
  L-citrulline + L-aspartate + ATP = 2-(N(omega)-L-arginino)succinate + AMP + diphosphate + H(+) [RHEA:10932]
  Location: Cytoplasm
  Evidence for the pathway: by sequence model
Step 3 of 3: Argininosuccinate lyase, gene argH (SSU05_2016), UniProt A4VXZ3, EC 4.3.2.1
  2-(N(omega)-L-arginino)succinate = fumarate + L-arginine [RHEA:24020]
  Location: Cytoplasm
  Evidence for the pathway: by sequence model
